MNXR133583: protein-tyrosine-phosphatase

Reaction: 3-nitrophenol + 2 H(+) + phosphate = 3-Nitrophenyl phosphate + H2O
Mass and charge balanced.
Compounds:
- 3-nitrophenol (MNXM14595; chebi:34346), C6H5NO3, charge 0, SMILES O=[N+]([O-])C1=CC=CC(O)=C1
- H(+) (MNXM1; mnx:PROTON), H, charge 1, SMILES [H+]
- phosphate (MNXM9; chebi:43474), HO4P, charge -2, SMILES [H]OP(=O)([O-])[O-]
- 3-Nitrophenyl phosphate (MNXM166218; sabiorkM:23004), C6H6NO6P, charge 0, SMILES O=[N+]([O-])C1=CC(OP(=O)(O)O)=CC=C1
- H2O (WATER; mnx:WATER), H2O, charge 0, SMILES [H]O[H]
EC numbers: 3.1.3.48 (protein-tyrosine-phosphatase)

The same reaction in each source database:
- SABIO-RK 7961: H2O + 3-Nitrophenyl phosphate = Phosphate + 3-Nitrophenol
